RBM7 (RNA binding motif protein 7)
Signalling relations curated in SPIKE. Organism: Homo sapiens.

Interacts with: KHDRBS3 (IP) [PMID 16189514]; HMG20A (IP) [PMID 16189514]; RBMX (IP) [PMID 16189514]; HNRNPK (IP) [PMID 16189514, 16713569]; CCDC85B (Y2H) [PMID 16189514]